A human disease entry

Genes:
  PIK3CD (phosphatidylinositol-4,5-bisphosphate 3-kinase catalytic subunit delta)
  KNSTRN (kinetochore localized astrin (SPAG5) binding protein)

Pathways:
  PI3K-Akt signaling pathway (hsa04151)
  B cell receptor signaling pathway (hsa04662)

Networks:
  Regulation of kinetochore-microtubule interactions (nt06515)
  TCR/BCR signaling (nt06537)

This disease is Roifman-Chitayat syndrome.
KEGG disease H02585
Category: Immune system disease

Roifman-Chitayat syndrome (ROCHIS) is a combined immunodeficiency, characterized by facial dysmorphism, optic nerve atrophy, skeletal anomalies, myoclonic seizures, and substantial developmental delays. It has been reported that dual loss of PIK3CD and KNSTRN expression causes this syndrome.

Classification:
  Human diseases in ICD-11 classification > 04 Diseases of the immune system > Primary immunodeficiencies > 4A01  Primary immunodeficiencies due to disorders of adaptive immunity
  Pathway-based classification of diseases > Cellular process > nt06515  Regulation of kinetochore-microtubule interactions
  Pathway-based classification of diseases > Immune system > nt06537  TCR/BCR signaling

Cross-references:
  ICD-11: 4A01.1Y
  MeSH: C567641
  OMIM: 613328

References:
  Roifman CM and Chitayat D. Combined immunodeficiency, facial dysmorphism, optic nerve atrophy, skeletal anomalies and developmental delay: a new syndrome. Clin Genet 76:449-57 (2009) doi:10.1111/j.1399-0004.2009.01239.x
  Sharfe N et al. Dual loss of p110delta PI3-kinase and SKAP (KNSTRN) expression leads to combined immunodeficiency and multisystem syndromic features. J Allergy Clin Immunol 142:618-629 (2018) doi:10.1016/j.jaci.2017.10.033
